MNXR103472: RE0827

Reaction: spermine monoaldehyde + O2 + H2O = NH4(+) + H2O2 + spermine dialdehyde
Mass and charge balanced.
Compounds:
- spermine monoaldehyde (MNXM162716; chebi:180903), C10H26N3O, charge 3, SMILES [NH3+]CCC[NH2+]CCCC[NH2+]CCC=O
- O2 (MNXM735438; chebi:15379), O2, charge 0, SMILES O=O
- H2O (WATER; mnx:WATER), H2O, charge 0, SMILES [H]O[H]
- NH4(+) (MNXM729302; chebi:28938), H4N, charge 1, SMILES [H][N+]([H])([H])[H]
- H2O2 (MNXM732620; chebi:16240), H2O2, charge 0, SMILES [H]OO[H]
- spermine dialdehyde (MNXM82536; chebi:180902), C10H22N2O2, charge 2, SMILES O=CCC[NH2+]CCCC[NH2+]CCC=O

The same reaction in each source database:
- BiGG RE0827C (RE0827): Hydrogen peroxide + Ammonium + Spermine dialdehyde = H2O H2O + O2 O2 + Spermine monoaldehyde
- BiGG RE0827E (RE0827): Hydrogen peroxide + Ammonium + Spermine dialdehyde = H2O H2O + O2 O2 + Spermine monoaldehyde
- BiGG RE0827X (RE0827): Hydrogen peroxide + Ammonium + Spermine dialdehyde = H2O H2O + O2 O2 + Spermine monoaldehyde
- VMH RE0827C: Water + O2 + spermine monoaldehyde => Hydrogen peroxide + Ammonium + spermine dialdehyde
- VMH RE0827E: Water + O2 + spermine monoaldehyde => Ammonium + Hydrogen peroxide + spermine dialdehyde
- VMH RE0827X: O2 + Water + spermine monoaldehyde => Hydrogen peroxide + Ammonium + spermine dialdehyde
